Formation of fluid-phase convertase C3

Organism: Gallus gallus
Source: Reactome R-GGA-2132293

In human, small amounts of hydrolyzed C3 (C3(H20) or C3i) are continuously formed in the fluid phase following spontaneous hydrolysis of the internal thioester bond of C3. C3i can bind to factor B which, in turn, is cleaved by factor D yielding an alternative fluid-phase C3 convertase, C3i:Bb.
Chicken factor B-like protease was shown to create a functional C3 convertase [Jensen LB & Koch C 1991]. Although an orthologue of human factor D has not been identified in the chicken genome, this chicken module describes a cleavage of factor B-like protease as an essential step of the chicken alternative complement pathway.
References, PMID: 2060687, 6586103

Part of: Creation of alternative pathway C3 convertase

Steps in order:

Reaction 1: Spontaneous hydrolysis of an internal thioester bond in complement factor C3
H2O + complement factor C3 → C3i
Takes place in: extracellular region
In human, small amounts of hydrolyzed C3 (C3(H20) or C3i) are continuously formed in the fluid phase following spontaneous hydrolysis of the internal thioester bond of C3. The thioester bond in the alpha chain of C3 is formed between cysteine residue 1010 and glutamine residue 1013. The hydrolysis of this bond generates a sulfhydryl group on Cys-1010 and a carboxyl group on deamidated Gln-1013 [Pangburn MK and Muller-Eberhard HJ 1983]. Purified and characterized chicken C3 has 54% amino acid identity with both human and mouse counterparts [Mavrodis M et al 1995]. Like its mammalian ortholog, chicken pro-C3 is cleaved to generate a mature two-chain molecule. The alpha chain of chicken C3 contains an internal thioester and three potential N-glycosylation sites [Laursen I and Koch C 1989; Mavrodis M et al 1995]. The function of chicken C3 is dependent on the thioester because treatment of purified chicken C3 with methylamine inactivates it [Laursen I and Koch C 1989]. Multiple sequence alignment of human and chicken C3 orthologues reveals that chicken residues Cys-1002 and Gln-1005 correspond to human Cys-1010 and Gln-1013.
Where:
  complement factor C3 = complex of Complement C3 beta chain, Complement C3 alpha chain
  Complement C3 alpha chain: with S-(L-isoglutamyl)-L-cysteine at 1002
  C3i = complex of Complement C3 beta chain, thioester-hydrolyzed complement C3 alpha chain
  thioester-hydrolyzed complement C3 alpha chain: with deamidated L-glutamine at 1005
References, PMID: 2587932, 6586103, 7532662
Leads to: step 2

Reaction 2: Complement factor B binds to the hydrolyzed form of C3
C3i + CFBL (Unknown) → C3i:factor B
Takes place in: extracellular region
Thioester bond hydrolysis results in conformational changes of C3 allowing it to bind factor B.
Where:
  C3i:factor B = complex of C3i, CFBL (Unknown)
References, PMID: 2587932, 6586103, 7532662
Leads to: step 3

Reaction 3: Fluid-phase proteolytic cleavage of factor B
C3i:factor B → factor Ba (Unknown) + C3i:factor Bb
Takes place in: extracellular region
Enzyme or catalyst: complement factor D, serine-type endopeptidase activity (EC 3.4.21.-)
In mammals, fluid-phase C3i interacts with factor B which, in turn, is cleaved by factor D, yielding fluid-phase (C3i:Bb) alternative pathway C3 convertase. Mammalian factor D circulates in the plasma in its active enzymatic form but can only cleave C3b-bound factor B, not free factor B.
Although an orthologue of human factor D is not identified in the chicken genome, published data demonstrated the presence of alternative complement pathway (ACP) activity in chicken [Otha H et al 1983; Otha H et al 1984; Laursen I and Koch C 1989; Mavrodis M et al 1995; Koch C 1986]. This project annotates a hypothetical protein of factor D and describes a cleavage of factor B-like protease into an N-terminal Ba fragment of 37 kDa and a C-terminal Bb fragment of 60 kDa. These two fragments, alongside with chicken factor B-like protease, were purified and characterized [Kjalke M et al 1993].
Where:
  C3i:factor Bb = complex of C3i, factor Bb (Unknown)
References, PMID: 8409391, 6315584, 6430791, 2587932, 3646826, 6586103, 7532662
Leads on, in another pathway, to: Cleavage of C3 by fluid-phase C3i:factor B (in Complement Cascade); Cleavage of C3 by surface-bound C3 convertases (in Complement Cascade)

Participating genes (2): C3, Unknown